# FBN1 mutation
KEGG variant 2200v1, Homo sapiens
Type: Loss of function
Gene: FBN1  fibrillin-1 isoform a preproprotein

[Variations]
- mutations; OmimVar: 134797

[Networks]
- TGFB signaling (nt06507)
- Cytoskeleton in muscle cells (nt06539)
- Integrin signaling (nt06548)

[Diseases]
- Marfan syndrome (H00653)
- MASS phenotype (H00661)
- Ectopia lentis (H00662)
- Weill-Marchesani syndrome (H00673)
- Geleophysic dysplasia (H00900)
- Stiff skin syndrome (H01173)
- Acromicric dysplasia (H02228)

[References]
- Takeda N et al. TGF-beta Signaling-Related Genes and Thoracic Aortic Aneurysms and Dissections. Int J Mol Sci 19:E2125 (2018) doi:10.3390/ijms19072125
- Debeer P et al. The fibulin-1 gene (FBLN1) is disrupted in a t(12;22) associated with a complex type of synpolydactyly. J Med Genet 39:98-104 (2002) doi:10.1136/jmg.39.2.98
